Signed pathway graph from Reactome. Organism: Homo sapiens.

ATP activates or gives rise to (+) CHUK; UniProt:Q00987 MDM2; CASP9; BAD; UniProt:P49815-1 TSC2; Phospho-CDK inhibitor; AKT1S1; ADP
AKT1S1 activates or gives rise to (+) AKT1S1; ADP
UniProt:P49815-1 TSC2 activates or gives rise to (+) UniProt:P49815-1 TSC2; ADP
CASP9 activates or gives rise to (+) CASP9; ADP
CHUK activates or gives rise to (+) CHUK; ADP
PIP3:PDK1:AKT activates or gives rise to (+) UniProt:Q00987 MDM2; BAD; Phospho-CDK inhibitor; ADP
BAD activates or gives rise to (+) ADP; BAD
UniProt:Q00987 MDM2 activates or gives rise to (+) ADP; UniProt:Q00987 MDM2
CDK inhibitor activates or gives rise to (+) ADP; Phospho-CDK inhibitor

Genes (7): AKT1S1, BAD, CASP9, CHUK, MDM2, PDK1, TSC2

Pathway: AKT phosphorylates targets in the cytosol